Regulon: FruR regulon
Organism: Corynebacterium efficiens YS-314
Source: RegPrecise 3
Regulator type: Transcription factor
Regulation mode: repressor
Size: 5 genes in 2 operons
Method: comparative genomics reconstruction; positions are relative to the first gene's start codon
Biological process: Fructose utilization
Effector: Fructose-6-phosphate
Regulator family: DeoR
Regulator locus tag: CE1827
Regulog: FruR - Corynebacteriaceae

Regulated operons:
- fruR-pfkB-ptsF-ptsH. Site: GTCCCCAACGGGAA at 22 (score 4.7). Genes: fruR (CE1827): Fructose utilization transcriptional regulator FruR, DeoR family; pfkB (CE1828): 1-phosphofructokinase; ptsF (CE1829): Fructose-specific PTS, IIABC component; ptsH (CE1830): Phosphocarrier protein of PTS system.
- ptsI. Site: TTCCCGTTGGGGAC at -266 (score 4.5). Genes: ptsI (CE1826): Phosphoenolpyruvate-protein phosphotransferase of PTS system (EC 2.7.3.9).
